Compound: Isomaltotriose
KEGG compound C02160

Properties:
  Formula: C18H32O16
  Exact mass: 504.1690
  Mol weight: 504.44

Pathways:
  ABC transporters (map02010)

Cross-references:
  CAS: 3371-50-4
  PubChem: 5236
  ChEBI: 27649
  NIKKAJI: J20.655E
